2'-deoxymugineic acid phytosiderophore biosynthesis

Organisms with evidence: Oryza sativa, Zea mays, Hordeum vulgare, Oryza, Triticum, Triticum aestivum, Zea mays
Source: PlantCyc 17.0

Reactions in order:
1. ATP + L-methionine + H2O => S-adenosyl-L-methionine + phosphate + pyrophosphate (EC 2.5.1.6; S-ADENMETSYN-RXN)
   enzyme: S-adenosyl-L-methionine synthetase [Oryza], encoded by pOS-SAMS2; evidence: PMID 9375784. Note: A cDNA clone was isolated from rice seedling. Total RNAs isolated from leaves, stems and roots of light grown 2 week old rice seedlings and probed with 32P labelled OSSAMS2 fragment. The OSSAMS2 gene was expressed in all parts of the seedling except green leaves.
   enzyme: S-adenosylmethionine synthetase [Catharanthus roseus], encoded by SAMS1; activated by ammonium, K+; inhibited by ADP, S-adenosyl-L-methionine, CTP, triphosphate, L-ethionine, GTP, phosphate, pyrophosphate; evidence: PMID 9037140. Note: SAM synthetase is encoded by a small gene family of three members in C. roseus. The three genes are differentially expressed in seedlings, and in cell cultures treated with salt stress, nutrient stress and fungal elicitor. The three isoenzymes however have similar properties such as subcellular location, protein size, Kms for substrates, optimum pH and temperature, dependence on cations, inhibition by end products and other metabolites.
   enzyme: methionine adenosyltransferase [Arabidopsis thaliana], gene not recorded; evidence: PMID 2535470. Note: The predicted protein from gene SAM-1 is highly similar to E.coli and yeast AdoMet synthetase. The expression pattern of SAM-1 in Arabidopsis correlates well with AdoMet synthetase activity. Study of AdoMet synthetase in barley and pea indicates a requirement for Mg2+ and a monovalent cation for enzyme activity. In plants, AdoMet synthetase is feedback inhibited by S-adenosylmethionine (SAM).
2. S-adenosyl-L-methionine => 3 H+ + L-nicotianamine + 3 S-methyl-5'-thioadenosine (EC 2.5.1.43; 2.5.1.43-RXN)
   enzyme: nicotianamine synthase [Solanum lycopersicum], encoded by chln; evidence: PMID 10359845. Note: A cDNA clone was isolated from YAC and complementing cosmids, identified by transformation. The cDNA encodes the enzyme nicotianamine synthase. The tomato mutant chloronerva is an auxotroph for Solanum lycopersicum which is corrected when grafted to a wild type plant or when external nicotianamine is added.
   enzyme: nicotianamine synthase [Oryza], encoded by OsNAS1; evidence: PMID 11169192. Note: A cDNA clone was isolated from rice plants. The cDNA was recombinantly expressed in transgenic rice plants and shown to be nicotianamine synthase. This enzyme catalyzes the trimerization of S-adenosyl-L-methionine into nicotamine.
   enzyme: nicotianamine synthase [Arabidopsis thaliana], encoded by AT1G09240, AT5G56080, AT5G04950
   enzyme: nicotianamine synthase [Oryza], encoded by OsNAS2; evidence: PMID 11169192. Note: A cDNA clone was isolated from rice seedling. The cDNA was recombinantly expressed in transgenic rice plants and shown to be nicotianamine synthase. This enzyme catalyzes the trimerization of SAM into nicotamine.
   enzyme: nicotianamine synthase [Oryza], encoded by OsNAS3; evidence: PMID 11169192. Note: A cDNA clone was isolated from rice seedling. The cDNA was recombinantly expressed in transgenic rice plants. The protein was shown to be a nicotianamine synthase and catalyzes the trimerization of SAM into nicotamine.
   enzyme: nicotianamine synthase [Hordeum vulgare], encoded by hvnas1; evidence: PMID 9952442, 11169192. Note: A cDNA clone was isolated from Fe deficient cultured Hordeum vulgare roots. The cDNA was recombinantly expressed in E.coli and the protein was shown by northern and southern blot to be nicotianamine synthase. NAS catalyzes the polymerization of 3 S-adenosyl-L-methionine molecules with the release of adenine and the azetidine ring formation. Fe deficiency induces the expression of NAS genes only in roots of Hordeum vulgare and in transgenic Oryza, expression is induced in both chlorotic leaves and roots.
   enzyme: nicotianamine synthase [Nicotiana tabacum], encoded by NtNAS1; evidence: PMID 12782722. Note: The Hordeum vulgare nicotianamine synthase (HvNAS1) gene was transfered to transgenic Nicotiana tabacum (nas tobacco) The metal concentrations after grafting of NAAT tobacco onto nas tobacco showed that Fe, Cu and Zn increased in the flowers.
   enzyme: nicotianamine synthase [Arabidopsis thaliana], encoded by AT1G56430; evidence: PMID 19304929. Note: The NAS4 enzyme has sequence similarity to three other nicotianamine synthases found in Arabidopsis. Though its enzyme activity has not yet been characterized in vivo, a quadruple mutant analysis indicates that this enzyme does participate in nicotianamine biosynthesis.
3. L-nicotianamine + 2-oxoglutarate <=> L-glutamate + 3''-deamino-3''-oxonicotianamine (EC 2.6.1.80; 2.6.1.80-RXN)
   enzyme: nicotianamine transferase [Hordeum vulgare], encoded by naatB; evidence: PMID 10557244. Note: A cDNA clone was isolated from barley roots. The cDNA was recombinantly expressed in transformed yeast. The hybrid protein was purified from the transformed yeast and shown to have nicotianamine transferase activity. The cDNA encoded NAAT enzyme that catalyzes the transfer of the amino group from nicotianamine to the 3" keto form
   enzyme: nicotianamine transferase [Oryza], encoded by OsNAAT1; evidence: PMID 18034312. Note: A cDNA clone was isolated from Fe-defiecient rice roots. The cDNA was recombinantly expressed in E.coli and was shown invitro that it was a NAAT and catalyzed the conversion of nicotianamine to 3"-keto form. This enzyme was expressed in companion and pericycle adjacent to the protoxylem of the Fe-deficient roots.
   enzyme: nicotianamine transferase [Hordeum vulgare], encoded by naatA; evidence: PMID 10557244. Note: A cDNA clone was isolated from barley roots. The cDNA was recombinantly expressed in yeast and the hybrid protein was shown to be a nicotianamine transferase catalyzing the conversion of nicotianamine into the 3" keto form
4. 3''-deamino-3''-oxonicotianamine + NAD(P)H + H+ => 2'-deoxymugineate + NAD(P)+ (EC 1.1.1.285; 1.1.1.285-RXN)
   enzyme: deoxymugineic acid synthase [Hordeum vulgare], encoded by hvDMAS1; evidence: PMID 16926158. Note: A cDNA clone was isolated from iron deficient barley roots. The cDNA was shown to encode the functional protein that catalyzes the synthesis of DMA. This protein was upregulated in iron-deficient roots cells of barley.
   enzyme: deoxymugineic acid synthase [Zea mays], encoded by ZmDMAS1; evidence: PMID 16926158. Note: A cDNA clone was isolated from iron-deficient roots of maize. The cDNA encodes a functional protein that catalyzes the synthesis of DMA. This gene is up-regulated in iron-deficient plants.
   enzyme: deoxymugineic acid synthase [Triticum aestivum], encoded by TaDMAS1; evidence: PMID 16926158. Note: A cDNA clone was isolated from iron-deficient roots of wheat. The cDNA was shown to encode a functional protein that catalyzes the synthesis of DMA. This protein is upregulated in iron-deficient plants
   enzyme: deoxymugineic acid synthase [Oryza], encoded by OsDMAS1; evidence: PMID 16926158. Note: A cDNA clone was isolated from iron-deficient rice roots. The cDNA was recombinantly expressed in transgenic rice and the fusion protein catalyzes the synthesis of DMA in vitro. The OsDMAS1 gene is upregulated in iron-deficient roots and in shoots cells involved in long distance transport.
   enzyme: 3''-deamino-3''-oxonicotianamine reductase [Hordeum vulgare], gene not recorded; evidence: PMID 16667646. Note: A cell free system from barley roots was prepared with large amounts of nicotianamine being produced. This in vitro system enabled the synthesis of DMA producing enzymes.

Genes (19): pOS-SAMS2, SAMS1, chln, OsNAS1, AT1G09240, AT5G56080, OsNAS2, AT5G04950, OsNAS3, hvnas1, NtNAS1, AT1G56430, naatB, OsNAAT1, naatA, hvDMAS1, ZmDMAS1, TaDMAS1, OsDMAS1

Identifier: PWY-5912
Pathway class: Siderophore and Metallophore Biosynthesis
Linked pathways: 2'-deoxymugineate -> iron reduction and absorption -> Fe(III)-phytosiderophore transport -> hydroxylated mugineic acid phytosiderophore biosynthesis
Expected taxonomic range: Poaceae
References: PMID 16926158, 18034312, 15781441, 17951455, 11346963

Summary:
Higher plants display different mechanisms of iron absorption the dicots and non-grass monocots extrude both protons and reducing substances from the roots and increase ferric reductases activity in the root plasma membrane in response to Fe deficiency referred to as Strategy I or iron reduction and absorption. The graminaceous monocots or Strategy II plants solubilize Fe by secreting phytosiderophores or mugineate's as seen in Fe(III)-phytosiderophore transport. The uptake is said to be facilitated by a putative transporter for the phytosiderophore-ferric Fe(III)-PS complex without a reduction process. The secreted mugineate's solubilize Fe3+ in the rhizosphere and is reabsorbed as Fe(III)-MA complex into the root plasma membrane [PMID 15781441]. Among the grasses rice is the least efficient in Fe uptake and is prone to Fe deficiency. A mutant isolated with a defective nicotianamine transferase 1 NAAT enzyme exhibited higher Fe accumulation, it is shown that the interruption of MA biosynthesis increases the plant's potential to trigger latent Fe-accumulation systems in rice [PMID 17951455]. NAS and NAATactivities have to increase for a corresponding increase in the secretion of MA's in Fe-deficient plants. Metabolic engineering of these enzymes in Fe-deficient crops is a desired goal in agricultural biotechnology. Hordeum vulgare is resistant to Fe deficiency and most of the genes and corresponding enzymes of mugineate biosynthetic pathway have been isolated and characterized [PMID 11346963]. All these enzymes are expressed in roots of Fe-deficient plants.
